Rbm14 (MGI:MGI:1929092)
GO-CAM causal activity model. Organism: Mus musculus.

Annotated activities:
- Rbm14 has mRNA binding; part of mRNA splicing, via spliceosome (primary input Hnrnpk; primary input Syce2; primary input Fance) [direct assay: PMID 31794640]
- Rbm14 acts causally upstream of or within gastrulation [mutant phenotype: PMID 31794640]
- Rbm14 acts causally upstream of or within apoptotic process (occurs in epiblast; occurs in embryonic stem cell) [mutant phenotype: PMID 31794640]
- Rbm14 acts causally upstream of or within regulation of response to DNA integrity checkpoint signaling [mutant phenotype: PMID 31794640]
- Rbm14 has splicing factor binding; input Sf3b1 [physical interaction: PMID 31794640]
- Rbm14 has splicing factor binding; input Sf3b3 [physical interaction: PMID 31794640]